# Benzoxiquine (USAN/INN)
KEGG drug D03092
Also called: Dioxyline (TN)

Properties:
- Formula: C16H11NO2
- Exact mass: 249.0790
- Mol weight: 249.26

Efficacy:
- Disinfectant

Comment:
- Quinoline derivative

Cross-references:
- CAS: 86-75-9
- PubChem: 17397247
- LigandBox: D03092
- J-GLOBAL: J4.264A
